Reaction: 3-(2-Hydroxyphenyl)propanoate + ATP + CoA + FAD + NAD+ <=> Salicylate + AMP + Diphosphate + FADH2 + Acetyl-CoA + NADH + H+
KEGG reaction R05537

## Equation
3-(2-Hydroxyphenyl)propanoate + ATP + CoA + FAD + NAD+ <=> Salicylate + AMP + Diphosphate + FADH2 + Acetyl-CoA + NADH + H+

## Compounds
ATP (C00002, C10H16N5O13P3)
NAD+ (C00003, C21H28N7O14P2)
NADH (C00004, C21H29N7O14P2)
CoA (C00010, C21H36N7O16P3S)
Diphosphate (C00013, H4P2O7)
FAD (C00016, C27H33N9O15P2)
AMP (C00020, C10H14N5O7P)
Acetyl-CoA (C00024, C23H38N7O17P3S)
H+ (C00080, H)
Salicylate (C00805, C7H6O3)
3-(2-Hydroxyphenyl)propanoate (C01198, C9H10O3)
FADH2 (C01352, C27H35N9O15P2)

## Substrate-product pairs
NAD+ / NADH (RC00001)
CoA / Acetyl-CoA (RC00004)
FAD / FADH2 (RC00126)
Salicylate / 3-(2-Hydroxyphenyl)propanoate (RC01409)

## Pathways
Polycyclic aromatic hydrocarbon degradation (map00624)
Microbial metabolism in diverse environments (map01120)

## Comment
beta-oxidation
Ref.: 1. Applied and Environmental Microbiology, Mar. 1997, 819-826
